SREBF2 (Homo sapiens): relations recorded in Comparative Toxicogenomics Database
Gene-to-gene relations here were derived automatically, often by joining two papers through a shared chemical. They need not mean that one gene acts on the other.

SREBF2 catalyses a step that precedes the step catalysed by ABCA1 [PMID 16946405, 20372816, 33677747]; ABCG1 [PMID 16946405, 20372816, 33677747]; APOA1 [PMID 12531903, 16946405, 20056921, 33677747]; CES1 [PMID 8049197, 11015575, 12773168, 16946405, 28057006, 33677747]; CYP11A1 [PMID 10888668, 11226075, 16054388, 16199348, 16946405, 19900470 and 2 more]; CYP27A1 [PMID 8078928, 8443234, 8496670, 9215552, 9660774, 11408283 and 11 more]; CYP3A4 [PMID 16946405, 28057006, 33677747]; CYP46A1 [PMID 14640697, 16946405, 19286353, 28057006, 33677747]; CYP7A1 [PMID 1175606, 7925343, 11013305, 12700418, 15696852, 16946405 and 2 more]; FGFR4 [PMID 15750181, 16946405, 28057006, 33677747]; LCAT [PMID 4847537, 16946405, 28057006, 33677747]; NPC1 [PMID 16174794, 16946405, 33677747]; TMEM97 [PMID 16946405, 18070364, 28057006, 33677747].
SREBF2 changes the state of CASP3 [PMID 16946405, 28057006, 28275691, 33677747, 35385781]; CLEC4E [PMID 16946405, 26296894, 28057006, 33677747]; NR1I3 [PMID 16051528, 16946405, 28057006, 33677747]; PPARA [PMID 11779144, 16946405, 28057006, 33677747]; PTK2 [PMID 16946405, 28057006, 33677747, 35385781]; RXRA [PMID 11779144, 16946405, 28057006, 33677747]; SREBF1 [PMID 16946405, 27324795, 28057006, 33677747]; VDR [PMID 16051528, 16946405, 28057006, 33677747].
SREBF2 controls consumption of desmosterol [PMID 16946405, 33677747].
SREBF2 controls expression of BAX [PMID 33677747]; DDIT3 [PMID 33677747]; HMGCR [PMID 8138712, 8647822, 9482253, 9748295, 11394999, 14522948 and 7 more]; HSPA5 [PMID 33677747]; LDLR [PMID 16946405, 32913121]; MMP2 [PMID 30394316]; MMP9 [PMID 30394316]; NPC1L1 [PMID 28057006].
SREBF2 controls production of cholesterol [PMID 16946405, 33677747].
SREBF2 has its expression controlled by ESR1 [PMID 32739470]; JUN [PMID 33677747]; MIR590 [PMID 33677747]; NOG [PMID 27188386]; PPARG [PMID 16946405]; TP53 [PMID 26512780].
SREBF2 has its state changed by ABCA1 [PMID 15983222, 20655299, 22022523, 27324795]; ABCB1 [PMID 15112361, 20728021]; ABCG5 [PMID 15696852, 27324795]; ABCG8 [PMID 15696852, 27324795]; AGER [PMID 20372816, 27324795]; AHR [PMID 22234961, 27324795]; AKR1C3 [PMID 18032389, 21910479]; AKR7A2 [PMID 18032389, 21910479]; ALB [PMID 11961005, 18032389]; ALOX5 [PMID 10698703, 18032389]; AOC3 [PMID 16081681, 18032389]; APOA1 [PMID 15983222, 19797938, 23041272, 25204422, 27324795]; APP [PMID 12192006, 18032389, 24276282]; ATP7A [PMID 18032389, 29058724]; CAT [PMID 7491977, 9825118, 11297530, 11641398, 18032389, 18930813 and 7 more]; CAV3 [PMID 19221014, 27324795]; CETP [PMID 27324795]; CGA; CSF2 [PMID 18032389, 37871686]; CYP1A1 [PMID 18032389, 22234961, 25061110, 27324795]; CYP1A2 [PMID 18032389, 25061110]; CYP27A1 [PMID 8078928, 12531903, 27324795]; CYP2C9 [PMID 18032389, 25061110]; CYP2D6 [PMID 18032389, 25061110]; CYP2E1 [PMID 18032389, 25061110].
SREBF2 has its state changed by CYP3A4 [PMID 18032389, 25061110]; CYP4A11 [PMID 18032389, 25061110]; CYP7A1 [PMID 27324795, 30709899]; DCXR [PMID 18032389, 28595002]; DHCR24 [PMID 11519011, 23042211, 27324795]; DHCR7 [PMID 9465114, 14404284, 15896653, 16446309, 26114596, 27324795]; FDFT1 [PMID 17483544, 27324795]; FGF19 [PMID 27324795, 30996006]; GPX1 [PMID 8824885, 18032389]; HMGCR [PMID 23063590, 27324795]; HTN3 [PMID 18032389, 18975018]; IAPP [PMID 18032389, 23793354]; IFNG [PMID 18032389, 24518246]; IGF1 [PMID 18032389, 22843358]; IL13 [PMID 18032389, 24518246]; IL1B [PMID 10802230, 18032389]; INS [PMID 18032389, 22031853]; IRS1 [PMID 10591678, 27324795]; LDLR [PMID 12477733, 16477808, 27324795]; MIR125A [PMID 27324795, 33952798]; MSR1 [PMID 20372816, 27324795]; MVK [PMID 12477733, 24073415, 27324795]; NQO1 [PMID 9343371, 15044633, 18032389]; NR1H4 [PMID 27324795, 30996006]; PLD2 [PMID 16118212, 27324795].
SREBF2 has its state changed by PON1 [PMID 12615663, 16229851, 16331452, 27324795]; POR [PMID 18032389, 20561902, 21215309, 25061110, 27558805, 29058724]; PPARG [PMID 12044893, 16946405, 20372816, 27324795]; PRDX1 [PMID 18032389]; PRKCD [PMID 18032389, 25523949]; PRNP [PMID 17112476, 18032389]; SIRT6 [PMID 18032389, 36356655]; SLC19A3 [PMID 26528626, 29499335]; SLC22A1 [PMID 20728021, 24947867, 25106415, 29499335]; SLC22A2 [PMID 19740083, 24001450, 29499335, 32305507]; SLC22A3 [PMID 21697722, 23562376, 29499335]; SLC45A4 [PMID 18032389, 29058724]; SLC47A1 [PMID 19172157, 22419765, 24001450, 27871888, 29499335]; SLC47A2 [PMID 22419765, 24001450, 27871888, 29499335]; SLCO1A2 [PMID 20728021, 24947867]; SLCO1B1 [PMID 20728021, 24947867]; SLCO1B3 [PMID 20728021, 24947867]; SLCO2A1 [PMID 20728021, 24947867]; SLCO2B1 [PMID 20728021, 24947867]; SLCO5A1 [PMID 20728021, 24947867]; SNCA [PMID 18032389]; SOD1 [PMID 8824885, 18032389]; SOD2 [PMID 10464329, 11297530, 12538496, 16162655, 16910777, 18032389 and 5 more]; SRC [PMID 27324795, 30996006]; TNF [PMID 7534305, 9374527, 10802230, 12723939, 18032389, 19608869 and 1 more].
SREBF2 has its state changed by TP53 [PMID 26512780]; UBE2I [PMID 27324795, 33677747]; VDR [PMID 25498546, 27324795]; VEGFA [PMID 18032389, 31162603].
SREBF2 is affected by (+)-isolariciresinol [PMID 35755389]; 1,3-dichloropropan-2-ol [PMID 29305303, 30092300]; 17beta-hydroxy-5alpha-androstan-3-one [PMID 16541421, 16990341, 29458080]; 2-(2-amino-3-methoxyphenyl)chromen-4-one [PMID 22388943]; 25-hydroxycholesterol [PMID 17052361, 22153697, 27324795]; 5-fluorouracil [PMID 34151400]; CGP 52608 [PMID 28238834]; CGS-21680 [PMID 30825513]; Citalopram [PMID 16324787]; Citalopram analog [PMID 16324787]; Delta(9)-tetrahydrocannabinol [PMID 29691375]; Ganoderic acid A [PMID 29852127]; Glucose [PMID 23647015]; L-ascorbic acid [PMID 32913121]; Lactic Acid [PMID 30851411]; N-[2-(4-bromocinnamylamino)ethyl]isoquinoline-5-sulfonamide [PMID 26125464]; Resveratrol [PMID 22153697, 30825513]; Selenium [PMID 19244175]; U0126 [PMID 26125464]; acrolein [PMID 32699268]; aflatoxin B1 [PMID 30157460]; all-trans-retinoic acid [PMID 23724009, 33167477]; alliin [PMID 29305303]; allopurinol [PMID 23647015]; alpha-pinene [PMID 32699268].
SREBF2 is affected by amitriptyline [PMID 16324787]; anthra[1,9-cd]pyrazol-6(2H)-one [PMID 22388943, 33677747]; aristolochic acid A [PMID 33212167]; atorvastatin [PMID 11728391]; atrazine [PMID 22378314]; benzo[a]pyrene [PMID 20106945]; beta-cyclodextrin [PMID 33677747]; bezafibrate [PMID 14685799]; bisphenol A [PMID 25181051, 27014939, 27502578, 28057006, 29275510, 29723837 and 3 more]; caffeine [PMID 30825513, 35688186]; carbamazepine [PMID 21123845]; chlorpromazine [PMID 17052361]; cholesterol [PMID 27324795]; cisplatin [PMID 27392435]; clomipramine [PMID 16324787]; clozapine [PMID 17052361]; cobalt dichloride [PMID 19320972]; colforsin daropate hydrochloride [PMID 30825513]; copper(II) chloride [PMID 34921933]; copper(II) oxide [PMID 22077320]; crizotinib [PMID 23707608]; cyclosporin A [PMID 25562108]; dicrotophos [PMID 28302478]; dinophysistoxin 1 [PMID 28939011]; dorsomorphin [PMID 27188386, 29499335].
SREBF2 is affected by doxorubicin [PMID 29803840]; ezetimibe [PMID 16177187]; fatty acid [PMID 32739470]; fisetin [PMID 23524313]; geraniol [PMID 23668785]; haloperidol [PMID 17052361]; hydrogen peroxide [PMID 18032389]; imipramine [PMID 16324787]; isoquercitrin [PMID 18032389]; lead diacetate [PMID 29908845, 34842334]; linalool [PMID 21944868]; lipopolysaccharide [PMID 33677747]; lovastatin [PMID 11728391]; mercury dichloride [PMID 27188386]; metformin [PMID 29499335]; mevalonic acid [PMID 14500290]; mono(2-ethylhexyl) phthalate [PMID 23118965]; obeticholic acid [PMID 27939613]; okadaic acid [PMID 28939011]; olanzapine [PMID 17052361]; ozone [PMID 32699268]; p-chloromercuribenzoic acid [PMID 26272509, 27188386]; paracetamol [PMID 29067470, 32479839, 33387578]; perfluorooctane-1-sulfonic acid [PMID 20936131, 32253466]; perfluorooctanoic acid [PMID 20936131, 25092180, 30508572, 32253466].
SREBF2 is affected by phenylpropanolamine [PMID 27756839]; phorbol 13-acetate 12-myristate [PMID 29499335]; quercetin [PMID 20728021, 22388943, 23647015]; silicon dioxide [PMID 25895662]; simvastatin [PMID 14500290, 20018177]; sulindac sulfide [PMID 16184548]; sunitinib [PMID 31533062]; tributyl phosphate [PMID 30966736]; triphenyl phosphate [PMID 30966736]; troglitazone [PMID 16946405]; tunicamycin [PMID 22378314]; valproic acid [PMID 23179753, 27188386, 29154799]; volatile organic compound [PMID 32699268]; vorinostat [PMID 27188386].
SREBF2 is in a complex with BAX; HMGCR; JUN; PON1; RORA.